IGHV2-70: pathway-derived functional interactions
Reactome functional interaction network. Organism: Homo sapiens.

IGHV2-70 acts on [catalysis, same complex, shared input] VAV2, VAV3.
IGHV2-70 acts on [catalysis] C2, C4A, C4B, GAB2, GRAP2, ITK, LAT, LAT2, LCP2, PRKCQ, RAC1, SHC1, TEC.
IGHV2-70 acts on and is acted on by [activation, catalysis, same complex, shared input] C1QA, C1QB, C1QC.
IGHV2-70 acts on and is acted on by [catalysis, same complex, shared input] BLNK, BTK, CD247, CD3G, CD79A, CD79B, FCGR1A, FCGR2A, FCGR3A, GRB2, IGHD, IGHG1, IGHG2, IGHG3, IGHG4, IGHM, IGHV1-2, IGKC, IGKV1-12, IGKV1-16, IGKV1-17, IGKV1-33, IGKV1-39, IGKV1-5, IGKV1D-12, IGKV1D-16, IGKV2-29, IGKV2-30, IGKV2D-28, IGKV2D-30, IGKV2D-40, IGKV3-11, IGKV3-15, IGKV3-20, IGKV3D-20, IGKV4-1, IGKV5-2, IGLC1, IGLC2, IGLC3, IGLC6, IGLC7, IGLV, IGLV1-40, IGLV1-44, IGLV1-47, IGLV1-51, IGLV2-11, IGLV2-14, IGLV2-23, IGLV2-8, IGLV3-1, IGLV3-19, IGLV3-21, IGLV3-25, IGLV3-27, IGLV6-57, IGLV7-43, NCK1, PLCG1, PLCG2, SH3KBP1, SOS1, V1-11, V1-13, V1-16, V1-20, V1-3, V1-5, V1-7, V1-9, V2-11, V2-15, V2-17, V2-19, V2-8, V3-2, V3-3, V3-4, V4-1, V4-2, V4-6, V5-1, V5-4, V5-6, VAV1.
IGHV2-70 acts on and is acted on by [catalysis, shared input] IGHV, IGHV1-46, IGHV1-69, IGHV2-5, IGHV3-11, IGHV3-13, IGHV3-23, IGHV3-30, IGHV3-33, IGHV3-48, IGHV3-53, IGHV3-7, IGHV3-9, IGHV4-34, IGHV4-39, IGHV4-59, IGHV7-81.
IGHV2-70 inhibits (-) and is acted on by [catalysis, inhibition, same complex] LYN.
IGHV2-70 inhibits (-) and is acted on by [catalysis, inhibition] BLK, FYN.
IGHV2-70 is acted on by [activation] CRP.
IGHV2-70 is acted on by [catalysis, inhibition, same complex, shared input] SYK.
IGHV2-70 is acted on by [catalysis] FGR, HCK, SRC, YES1.
IGHV2-70 is functionally linked, without direction, to [same complex, same reaction, shared input] CD22, PTPN6.
IGHV2-70 is functionally linked, without direction, to [same complex, shared input] CRK, DOCK1, ELMO1, ELMO2, FCAMR, FCER1A, FCER1G, FCGR2B, IGLL1, MS4A2, PIK3CA, PIK3CB, PIK3R1, PIK3R2, SERPING1, VPREB1, VPREB3.
IGHV2-70 is functionally linked, without direction, to [same complex] AMBP, C1R, C1S, IGHA1, IGHA2, IGHE, JCHAIN.
IGHV2-70 is functionally linked, without direction, to [shared input] ACTR2, ACTR3, ARPC1A, ARPC1B, ARPC2, ARPC3, ARPC4, ARPC5, MYH2, MYO1C.